MNXR95567: 1-octadec-7-enoyl-sn-glycerol 3-phosphate O-acyltransferase (n-C18:1)

Reaction: 1-(11E-octadecenoyl)-sn-glycero-3-phosphate + Cis-octadec-11-enoyl-[acyl-carrier protein] (n-C18:1) = acyl carrier protein + 1,2-dioctadec-11-enoyl-sn-glycerol 3-phosphate
Not balanced or not checked.
EC numbers: 2.3.1.51 (1-acylglycerol-3-phosphate O-acyltransferase)

The same reaction in each source database:
- BiGG AGPAT181 (1-octadec-7-enoyl-sn-glycerol 3-phosphate O-acyltransferase (n-C18:1)): Acyl carrier protein + 1,2-dioctadec-11-enoyl-sn-glycerol 3-phosphate = 1-octadec-11-enoyl-sn-glycerol 3-phosphate + Cis-octadec-11-enoyl-[acyl-carrier protein] (n-C18:1)
